Nitric oxide synthase, inducible (NOS2, UniProt P35228)

Organism: Homo sapiens
Cofactors: Heme, FAD, Flavin Mononucleotide, Tetrahydrobiopterin
EC: 1.14.13.39
Copies in the complex: 2

Function:
Produces nitric oxide (NO) which is a messenger molecule with diverse functions throughout the body. In macrophages, NO mediates tumoricidal and bactericidal actions. Also has nitrosylase activity and mediates cysteine S-nitrosylation of cytoplasmic target proteins such COX2.

Reactions catalysed:
Doxorubicin + NADH => Doxorubicin-semiquinone + NAD
Ibuprofen => Nitric oxide

Regulation:
Ibuprofen inhibits (-) Nitric oxide synthase, inducible